RAP1B: innate immunity interactions
Curated in InnateDB. Organism: Homo sapiens.

APP interacts with RAP1B (physical association). protein array, PMID 21832049
RAP1B physically interacts with RGL2 (physical interaction). two hybrid, PMID 8939933; pull down, PMID 8939933; two hybrid, PMID 21988832